RHEA:42804: dihydromethanopterin reductase (acceptor)

Enzyme classification: EC 1.5.99.15, dihydromethanopterin reductase (acceptor)
Equation: 5,6,7,8-tetrahydromethanopterin + A = 7,8-dihydromethanopterin + AH2
Participants:
- 5,6,7,8-tetrahydromethanopterin [5,6,7,8-tetrahydromethanopterin(3−)]: CHEBI:58103; formula C30H42N6O16P, charge -3; SMILES C[C@@H]1Nc2nc(N)[nH]c(=O)c2N[C@H]1[C@@H](C)Nc1ccc(C[C@H](O)[C@H](O)[C@H](O)CO[C@H]2O[C@H](COP(=O)([O-])O[C@@H](CCC(=O)[O-])C(=O)[O-])[C@@H](O)[C@H]2O)cc1
- A [hydrogen acceptor]: CHEBI:13193; formula R, charge 0; SMILES *
- 7,8-dihydromethanopterin [7,8-dihydromethanopterin(3−)]: CHEBI:72788; formula C30H40N6O16P, charge -3; SMILES C[C@@H]1Nc2nc(N)[nH]c(=O)c2N=C1[C@@H](C)Nc1ccc(C[C@H](O)[C@H](O)[C@H](O)CO[C@H]2O[C@H](COP(=O)([O-])O[C@@H](CCC(=O)[O-])C(=O)[O-])[C@@H](O)[C@H]2O)cc1
- AH2 [hydrogen donor]: CHEBI:17499; formula H2R, charge 0; SMILES [H]*[H]
Reaction SMILES (left to right): [H][C@@]1([C@@H](C)NC2=CC=C(C[C@H](O)[C@H](O)[C@H](O)CO[C@H]3O[C@H](COP(=O)([O-])O[C@@H](CCC(=O)[O-])C(=O)[O-])[C@@H](O)[C@H]3O)C=C2)NC2=C(N=C(N)NC2=O)N[C@H]1C.*>>C[C@@H]1NC2=C(/N=C\1[C@@H](C)NC1=CC=C(C[C@H](O)[C@H](O)[C@H](O)CO[C@H]3O[C@H](COP(=O)([O-])O[C@@H](CCC(=O)[O-])C(=O)[O-])[C@@H](O)[C@H]3O)C=C1)C(=O)NC(N)=N2.[H]*[H]
Status: approved, chemically balanced.
Gene Ontology function: GO:0044684 dihydromethanopterin reductase activity
Cross-references: MetaCyc RXN-15555; KEGG R10802

Enzymes curated in Swiss-Prot (2 proteins, 2 organisms):
- Methanocaldococcus jannaschii (strain ATCC 43067 / DSM 2661 / JAL-1 / JCM 10045 / NBRC 100440) (Methanococcus jannaschii): dmrX, Dihydromethanopterin reductase (acceptor) (Q57661; experimental; PMID:23995635)
- Methanosarcina mazei (strain ATCC BAA-159 / DSM 3647 / Goe1 / Go1 / JCM 11833 / OCM 88) (Methanosarcina frisia): dmrX, Dihydromethanopterin reductase (acceptor) (Q8PVV3; experimental; PMID:23995635)

Literature: PMID:23995635
